D-xylose degradation to ethylene glycol (engineered) (MetaCyc pathway; reactions matched in BKMS-react)

1. 2-Dehydro-3-deoxy-D-pentonate = pyruvate + glycolaldehyde
   enzyme: 2-dehydro-3-deoxy-L-pentonate aldolase (EC 4.1.2.18); 2-dehydro-3-deoxy-D-pentonate aldolase (EC 4.1.2.28) [Escherichia coli K-12 yagE, yjhH]; L-threo-3-deoxy-hexylosonate aldolase (EC 4.1.2.54); 2-dehydro-3-deoxy-phosphogluconate/2-dehydro-3-deoxy-6-phosphogalactonate aldolase (EC 4.1.2.55); 4-hydroxy-2-oxovalerate aldolase (EC 4.1.3.39) [Escherichia coli K-12 mhpE]
   note: natural substrates
   ids: KEGG R01782; MetaCyc 4.1.2.28-RXN; SABIO-RK 15398,1875; BRENDA BR360
2. 1,2-ethanediol + NADP+ = hydroxyacetaldehyde + NADPH
   enzyme: alcohol dehydrogenase (EC 1.1.1.1) [Homo sapiens ADH1A, ADH1B, ADH1C, ADH6, ADH7, ADH5; Mus musculus Adh1, Adh7, Adh5; Saccharomyces cerevisiae S288C ADH1, ADH2, ADH3, ADH4, ADH5, SFA1; Escherichia coli K-12 yiaY, adhE, adhP, eutG, frmA; Arabidopsis thaliana ADH1, At1g22430, At1g22440, At1g32780, At1g64710, At4g22110, At5g24760, At5g42250, ADH2]; glycerol 2-dehydrogenase (NADP+) (EC 1.1.1.156) [Saccharomyces cerevisiae S288C GCY1]; alcohol dehydrogenase (NADP+) (EC 1.1.1.2) [Homo sapiens AKR1A1, AKR7A3; Mus musculus Akr1a1; Saccharomyces cerevisiae S288C ADH6, ADH7, YPR1; Escherichia coli K-12 ahr, dkgA, dkgB, gpr, yahK, yeaE, yqhD]; aldose reductase (EC 1.1.1.21) [Homo sapiens AKR1B1; Mus musculus Akr1b7, Akr1b8, Akr1b1; Saccharomyces cerevisiae S288C GRE3]; glycerol dehydrogenase (NADP+) (EC 1.1.1.72)
   note: natural substrates
   ids: MetaCyc RXN-14023; SABIO-RK 6753; BRENDA BS187350
3. aldehydo-D-xylose + NAD+ + H2O = D-xylonate + NADH + H+
   enzyme: no enzyme assigned
   note: natural substrates
   ids: MetaCyc RXN-14022
4. D-xylonate = 2-dehydro-3-deoxy-D-arabinonate + H2O
   enzyme: xylonate dehydratase (EC 4.2.1.82) [Escherichia coli K-12 yagF, yjhG]
   note: natural substrates
   ids: KEGG R02429; MetaCyc XYLONATE-DEHYDRATASE-RXN; SABIO-RK 2364; BRENDA BR48370
Gene names in square brackets are Swiss-Prot proteins with that EC number.